# mtnW to mtnD operon

Organism: Bacillus subtilis 168
Source: SubtiWiki

Genes in order:
1. mtnW (BSU_13590): 2,3-diketo-5-methylthiopentyl-1-phosphate enolase
2. mtnX (BSU_13600): 2-hydroxy-3-keto-5-methylthiopentenyl-1-phosphate phosphatase
3. mtnB (BSU_13610): methylthioribulose-1-phosphate dehydratase
4. mtnD (BSU_13620): 1,2,-dihydroxy-3-keto-5-methylthiopentene dioxygenase

Termination: S-box
Sigma factor: sigA
